nerve growth factor pathway (ngf)

Organism: Homo sapiens
Source: BioCarta (as imported by the Pathway Interaction Database) ngfpathway

Steps (the source gives no order; links and order are inferred where one step's product is used by another):

1. Complex assembly
2 NGF [extracellular region] + 2 NGF R (NGFR) → NGF/NGF R/NGF/NGF R
Where:
  NGF/NGF R/NGF/NGF R = complex of 2 NGF R (NGFR), 2 NGF
Followed by: step 10, step 2, step 12

2.
SHC/GRB2/SOS-1 → SHC/GRB2/SOS-1 {active}
Catalysed by: NGF/NGF R/NGF/NGF R
Where:
  SHC/GRB2/SOS-1 = complex of GRB2, SHC (SHC1), Sos1
  SHC/GRB2/SOS-1 {active} = complex of GRB2, SHC (SHC1), Sos1
Followed by: step 3

3.
RAS (HRAS) + gtp → RAS (HRAS) {active} + guanosine diphosphate
Catalysed by: SHC/GRB2/SOS-1 {active}
Followed by: step 4

4.
RAF1 → RAF1 {active}
Catalysed by: RAS (HRAS) {active}
Followed by: step 5

5.
MEK1 (MAP2K1) → MEK1 (MAP2K1) {active}
Catalysed by: RAF1 {active}
Followed by: step 6

6.
ERK1 (MAPK3) → ERK1 (MAPK3) {active} [cytoplasm]
Catalysed by: MEK1 (MAP2K1) {active}
Followed by: step 7

7. Transport
ERK1 (MAPK3) {active} [cytoplasm] → ERK1 (MAPK3) {active} [nucleus]
Followed by: step 8

8.
ELK-1 (ELK1) → ELK-1 (ELK1) {active}
Compartment: nucleus
Catalysed by: ERK1 (MAPK3) {active}
Followed by: step 9

9.
c-FOS → c-FOS {active}
Compartment: nucleus
Catalysed by: ELK-1 (ELK1) {active}
Followed by: step 14

10.
PLC-gamma (PLCG1) → PLC-gamma (PLCG1) {active}
Catalysed by: NGF/NGF R/NGF/NGF R
Followed by: step 11

11.
PIP2 → IP3 + DAG
Catalysed by: PLC-gamma (PLCG1) {active}

12.
PI3K → PI3K {active}
Catalysed by: NGF/NGF R/NGF/NGF R
Where:
  PI3K = complex of PI3K regulatory subunit polypeptide 1 (PIK3R1), phosphatidylinositol-4,5-bisphosphate 3-kinase (PIK3CA)
  PI3K {active} = complex of PI3K regulatory subunit polypeptide 1 (PIK3R1), phosphatidylinositol-4,5-bisphosphate 3-kinase (PIK3CA)

13.
c-JUN → c-JUN {active}
Compartment: nucleus
Catalysed by: JNK (MAPK8) {active}
Inhibitors (-): CK-II (CSNK2A1)
Followed by: step 14

14. Complex assembly
c-FOS {active} + c-JUN {active} → AP-1 {active}
Compartment: nucleus
Where:
  AP-1 {active} = complex of c-FOS, c-JUN
Followed by: step 15

15. Gene expression
Activators (+): AP-1 {active} [nucleus]

Participating genes (17): CSNK2A1, ELK1, FOS, GRB2, HRAS, JUN, MAP2K1, MAPK3, MAPK8, NGF, NGFR, PIK3CA, PIK3R1, PLCG1, RAF1, SHC1, SOS1